Drug: Brimonidine (INN)
KEGG drug D07540

Properties:
- Formula: C11H10BrN5
- Exact mass: 291.0120
- Mol weight: 292.13

Efficacy:
- Antiglaucoma, alpha2-Adrenergic receptor agonist

Targets:
- ADRA2

Pathways of the targets:
- Neuroactive ligand-receptor interaction (hsa04080)

Class:
- Cardiovascular agent
- DG01456  Adrenergic receptor agonist
- DG01450  alpha-Adrenergic receptor agonist
- DG01449  alpha2-Adrenergic receptor agonist
- Ophthalmic agent
- DG03201  Intraocular pressure lowering agent

Classification:
- Anatomical Therapeutic Chemical (ATC) classification > D DERMATOLOGICALS > D11 OTHER DERMATOLOGICAL PREPARATIONS > D11A OTHER DERMATOLOGICAL PREPARATIONS > D11AX Other dermatologicals > D11AX21 Brimonidine
- Anatomical Therapeutic Chemical (ATC) classification > S SENSORY ORGANS > S01 OPHTHALMOLOGICALS > S01E ANTIGLAUCOMA PREPARATIONS AND MIOTICS > S01EA Sympathomimetics in glaucoma therapy > S01EA05 Brimonidine
- Anatomical Therapeutic Chemical (ATC) classification > S SENSORY ORGANS > S01 OPHTHALMOLOGICALS > S01G DECONGESTANTS AND ANTIALLERGICS > S01GA Sympathomimetics used as decongestants > S01GA07 Brimonidine
- Drug groups > Cardiovascular agent > DG01456  Adrenergic receptor agonist > DG01450  alpha-Adrenergic receptor agonist > DG01449  alpha2-Adrenergic receptor agonist > DG00442  Brimonidine
- Drug groups > Ophthalmic agent > DG03201  Intraocular pressure lowering agent > DG00442  Brimonidine
- Target-based classification of drugs > G Protein-coupled receptors > Rhodopsin family > Adrenaline > ADRA2

Comment:
- Same as: C07886
- ATC code: D11AX21 S01EA05 S01GA07
- Chemical structure group: DG00442
- Product (DG00442): D02076<JP/US>

Cross-references:
- CAS: 59803-98-4
- PubChem: 51091862
- PDB-CCD: J59[PDBj]
- LigandBox: D07540
- NIKKAJI: J23.694B
